Epididymis-specific alpha-mannosidase (gene MAN2B2, UniProt Q9Y2E5, HMDBP11811, locus 4p16.1); also called Mannosidase alpha class 2B member 2

Organism: Homo sapiens
EC: 3.2.1.24

Reactions:
reaction R08717 (experimental data)
reaction R08718 (experimental data)

Associated metabolites:
Water; D-Mannose

Pathways:
Other glycan degradation (map00511)

Gene Ontology:
Biological process: mannose metabolic process
Cellular component: extracellular region
Molecular function: carbohydrate binding; zinc ion binding; metal ion binding; alpha-mannosidase activity